Ortholog: diaminohydroxyphosphoribosylaminopyrimidine deaminase / 5-amino-6-(5-phosphoribosylamino)uracil reductase
KEGG ortholog K11752
Symbol: ribD
EC: 3.5.4.26, 1.1.1.193

Reactions catalysed:
- 5-Amino-6-(5'-phospho-D-ribitylamino)uracil + NADP+ <=> 5-Amino-6-(5'-phosphoribosylamino)uracil + NADPH + H+ (R03458)
- 2,5-Diamino-6-(5-phospho-D-ribosylamino)pyrimidin-4(3H)-one + H2O <=> 5-Amino-6-(5'-phosphoribosylamino)uracil + Ammonia (R03459)

Pathways:
- Riboflavin metabolism (map00740)
- Metabolic pathways (map01100)
- Biosynthesis of secondary metabolites (map01110)
- Biosynthesis of cofactors (map01240)
- Quorum sensing (map02024)

Modules:
- Riboflavin biosynthesis, plants and bacteria, GTP => riboflavin/FMN/FAD (M00125)

Functional classification:
- Enzymes > 1. Oxidoreductases > 1.1  Acting on the CH-OH group of donors > 1.1.1  With NAD+ or NADP+ as acceptor > 1.1.1.193  5-amino-6-(5-phosphoribosylamino)uracil reductase
- Enzymes > 3. Hydrolases > 3.5  Acting on carbon-nitrogen bonds, other than peptide bonds > 3.5.4  In cyclic amidines > 3.5.4.26  diaminohydroxyphosphoribosylaminopyrimidine deaminase

Genes in model organisms:
- Arabidopsis thaliana (thale cress): PHS1, PyrD
- Escherichia coli K-12 MG1655: ribD
- Bacillus subtilis subsp. subtilis 168: ribD
- Oryza sativa japonica (Japanese rice): 4329349, 4331409, 9272088
- Mycobacterium tuberculosis H37Rv: ribG
- Pseudomonas aeruginosa PAO1: ribD
- Synechocystis sp. PCC 6803: ribG

Cross-references:
- COG: COG0117 COG1985
- GO: 0008835 0008703

References:
- Kil YV et al. Riboflavin operon of Bacillus subtilis: unusual symmetric arrangement of the regulatory region. Mol Gen Genet 233:483-6 (1992) PMID:1620102
- Chen SC et al. Crystal structure of a bifunctional deaminase and reductase from Bacillus subtilis involved in riboflavin biosynthesis. J Biol Chem 281:7605-13 (2006) doi:10.1074/jbc.M510254200
